PurR regulon
Pediococcus pentosaceus ATCC 25745, RegPrecise 3

Biological process: Purine metabolism
Effector: 5-phosphoribosyl 1-pyrophosphate
Regulator family: PurR
Regulator locus tag: PEPE_0292
Regulog: PurR - Lactobacillaceae
Regulator type: Transcription factor
Regulation mode: repressor
Size: 17 genes in 6 operons
Method: comparative genomics reconstruction; positions are relative to the first gene's start codon

Regulated operons:
Operon guaC
  Site: GAAAACGAACTTT at -99 (score 4.6)
  guaC (PEPE_0595): GMP reductase (EC 1.7.1.7)
Operon purA
  Site: AAACACGAACCAT at -117 (score 5.1)
  purA (PEPE_1247): Adenylosuccinate synthetase (EC 6.3.4.4)
Operon purE-purK-purC-purS-purQ-purL-purF-purM-purN-purH-purD
  Site: AAAAACGAACTTT at -123 (score 5.4)
  purE (PEPE_1467): Phosphoribosylaminoimidazole carboxylase catalytic subunit (EC 4.1.1.21)
  purK (PEPE_1466): Phosphoribosylaminoimidazole carboxylase ATPase subunit (EC 4.1.1.21)
  purC (PEPE_1465): Phosphoribosylaminoimidazole-succinocarboxamide synthase (EC 6.3.2.6)
  purS (PEPE_1464): Phosphoribosylformylglycinamidine synthase, PurS subunit (EC 6.3.5.3)
  purQ (PEPE_1463): Phosphoribosylformylglycinamidine synthase, glutamine amidotransferase subunit (EC 6.3.5.3)
  purL (PEPE_1462): Phosphoribosylformylglycinamidine synthase, synthetase subunit (EC 6.3.5.3)
  purF (PEPE_1461): Amidophosphoribosyltransferase (EC 2.4.2.14)
  purM (PEPE_1460): Phosphoribosylformylglycinamidine cyclo-ligase (EC 6.3.3.1)
  purN (PEPE_1459): Phosphoribosylglycinamide formyltransferase (EC 2.1.2.2)
  purH (PEPE_1458): IMP cyclohydrolase (EC 3.5.4.10) / Phosphoribosylaminoimidazolecarboxamide formyltransferase (EC 2.1.2.3)
  purD (PEPE_1457): Phosphoribosylamine--glycine ligase (EC 6.3.4.13)
Operon pbuG
  Site: AAATACGAACTAT at -122 (score 5.2)
  pbuG (PEPE_0303): Guanine/hypoxanthine permease
Operon pbuO
  Site: ATAAACGAACATT at -88 (score 5.1)
  pbuO (PEPE_0381): Guanine/hypoxanthine permease
Operon purR-glmU
  Site: AAATCCGAACATT at -103 (score 5.2)
  purR (PEPE_0292): Purine metabolism transcriptional regulator PurR, PurR family
  glmU (PEPE_0293): N-acetylglucosamine-1-phosphate uridyltransferase (EC 2.7.7.23) / Glucosamine-1-phosphate N-acetyltransferase (EC 2.3.1.157)
